MNXR195043: 1-acylglycerol-3-phosphate O-acyltransferase

Reaction: 1-Palmitoyl-2-lysophosphatidylglycerol (MNXM1137362) + (9Z)-octadecenoyl-CoA (MNXM1364155) = CoA (MNXM727276) + 1-hexadecanoyl-2-(9Z-octadecenoyl)-sn-glycero-3-phosphoglycerol (MNXM739919)
Not balanced or not checked.
Compounds:
- 1-Palmitoyl-2-lysophosphatidylglycerol (MNXM1137362; sabiorkM:31791)
- (9Z)-octadecenoyl-CoA (MNXM1364155; chebi:57387), C39H64N7O17P3S, charge -4, SMILES CCCCCCCC/C=C\CCCCCCCC(=O)SCCNC(=O)CCNC(=O)[C@H](O)C(C)(C)COP(=O)([O-])OP(=O)([O-])OC[C@H]1O[C@@H](N2C=NC3=C2N=CN=C3N)[C@H](O)[C@@H]1OP(=O)([O-])[O-]
- CoA (MNXM727276; chebi:57287), C21H32N7O16P3S, charge -4, SMILES CC(C)(COP(=O)([O-])OP(=O)([O-])OC[C@H]1O[C@@H](N2C=NC3=C2N=CN=C3N)[C@H](O)[C@@H]1OP(=O)([O-])[O-])[C@@H](O)C(=O)NCCC(=O)NCCS
- 1-hexadecanoyl-2-(9Z-octadecenoyl)-sn-glycero-3-phosphoglycerol (MNXM739919; chebi:84472), C40H76O10P, charge -1, SMILES CCCCCCCC/C=C\CCCCCCCC(=O)O[C@H](COC(=O)CCCCCCCCCCCCCCC)COP(=O)([O-])OCC(O)CO
EC numbers: 2.3.1.51 (1-acylglycerol-3-phosphate O-acyltransferase)

The same reaction in each source database:
- SABIO-RK 15637: Oleoyl-CoA + 1-Palmitoyl-2-lysophosphatidylglycerol = Coenzyme A + 1-Palmitoyl-2-oleoyl phosphatidylglycerol
